Regulon: CodY regulon
Organism: Streptococcus equi subsp. zooepidemicus MGCS10565
Source: RegPrecise 3
Regulator type: Transcription factor
Regulation mode: repressor (activator)
Size: 18 genes in 7 operons
Method: comparative genomics reconstruction; positions are relative to the first gene's start codon
Biological process: Amino acid metabolism
Effector: Guanosine triphosphate; Branched-chain amino acids
Regulator family: CodY
Regulator locus tag: Sez_0387
Regulog: CodY - Streptococcaceae

Regulated operons:
- oppA2-oppB2-oppC2-oppD2-oppF2. Site: AATATTCAGATAATT at -119 (score 5.3). Genes: oppA2 (Sez_1697): Oligopeptide ABC transporter, substrate-binding protein (TC 3.A.1.5.1); oppB2 (Sez_1696): Oligopeptide ABC transporter, permease protein 1 (TC 3.A.1.5.1); oppC2 (Sez_1695): Oligopeptide ABC transporter, permease protein 2 (TC 3.A.1.5.1); oppD2 (Sez_1694): Oligopeptide ABC transporter, ATP-binding protein 1 (TC 3.A.1.5.1); oppF2 (Sez_1693): Oligopeptide ABC transporter, ATP-binding protein 2 (TC 3.A.1.5.1).
- gapN. Site: AATTTTCAGACTCTT at -87 (score 4.6). Genes: gapN (Sez_0766): Non-phosphorylating glyceraldehyde-3-phosphate dehydrogenase (NADP) (EC 1.2.1.9).
- oppA1-oppB1-oppC1-oppD1-oppF1. Site: AATTTTCAGATAAAT at -92 (score 5.2). Genes: oppA1 (Sez_0279): Oligopeptide ABC transporter, substrate-binding protein (TC 3.A.1.5.1); oppB1 (Sez_0280): Oligopeptide ABC transporter, permease protein 1 (TC 3.A.1.5.1); oppC1 (Sez_0281): Oligopeptide ABC transporter, permease protein 2 (TC 3.A.1.5.1); oppD1 (Sez_0282): Oligopeptide ABC transporter, ATP-binding protein 1 (TC 3.A.1.5.1); oppF1 (Sez_0283): Oligopeptide ABC transporter, ATP-binding protein 2 (TC 3.A.1.5.1).
- gdhA. Site: AAAATTCAGAAAATT at -65 (score 5.3). Genes: gdhA (Sez_1090): NADP-specific glutamate dehydrogenase (EC 1.4.1.4).
- codY. Site: AATTTTCTGATAATT at -78 (score 5.6). Genes: codY (Sez_0387): Nutrient limitation global transcriptional regulator CodY, CodY family.
- cas9-cas1-cas2-csn2. Site: AATATTTAGAAAATT at -86 (score 5.2). Genes: cas9 (Sez_1330): CRISPR/Cas system-associated protein Cas9; cas1 (Sez_1329): CRISPR/Cas system-associated protein Cas1; cas2 (Sez_1328): CRISPR/Cas system-associated protein Cas2; csn2 (Sez_1327): CRISPR/Cas system-associated protein Csn2.
- kup. Site: AATTTTCTGAAAATA at -89 (score 5.3). Genes: kup (Sez_0647): Kup system potassium uptake protein.
